Pathway figure: Relationships between mitochondrial and histaminergic dysfunctions
Paper: Relationships between Mitochondrial Dysfunction and Neurotransmission Failure in Alzheimer’s Disease. Kan Yin Wong, et al. Aging Dis. 2020 Oct;11(5):1291-1316. PMC7505271, Figure 5

Caption: Relationships between mitochondrial and histaminergic dysfunctions. (1) Histamine content in the synaptic cleft increases due to microglial release. (2) Increased HA concentration stimulates H1R and H4R, and subsequent NADPH oxidase, which enhances ROS production and leads to mtDNA damage and ETC damage. (3) Increased HA content at the synapse also induces the NF kappa-B/AP-1 signalling pathway facilitating iNOS synthesis of NO, which in turn leads to glutamate excitotoxicity, nitrosylation and nitrosation of proteins, particularly in OXPHOS (ETC damage) and TCA cycle. (4) Excessive H2O2produced from upregulated MAO-B leads to damage in mtDNA and the TCA cycle. These mechanisms ultimately damage mitochondrial bioenergy production in the brain. Arrows indicate stimulation, whereas a line with an end bar indicates inhibition. Abbreviations: AP-1, activating protein-1 transcription factor; ETC, electron transport chain; H1R, histaminergic 1 receptor; H2O2, hydrogen peroxide; H4R, histaminergic 4 receptor; HA, histamine; HDC, histidine decarboxylase; iNOS, induced nitric oxide synthase; MAO-B, monoamine oxidase B; mtDNA, mitochondrial deoxyribonucleic acid; N-MIAA, N-methyl indole acetic acid; NF-kappaB, nuclear factor kappa-light-chain-enhancer of activated B cells; NO, nitric oxide; NOX, NADPH oxidase; OXPHOS, oxidative phosphorylation; ROS, reactive oxygen species; TCA cycle, tricarboxylic acid cycle; VMAT2, vesicular monoamine transporter 2.
